Pathway figure: Schematic diagram of the heme biosynthetic pathway
Paper: Mitochondrial DNA Aberrations and Pathophysiological Implications in Hematopoietic Diseases, Chronic Inflammatory Diseases, and Cancers. Hye-Ran Kim, et al. Ann Lab Med. 2015 Jan;35(1):1-14. PMC4272938, F3

Caption: Schematic diagram of the heme biosynthetic pathway. Heme synthesis begins in the mitochondria, and after several intermediate steps in the cytoplasm, returns to the mitochondria.
